Organism: Homo sapiens

Receptors in cell-cell communication lists:
TNFRSF14 (Tumor necrosis factor receptor superfamily member 14): listed by Baccin 2019 (via LIANA), CellCall (via LIANA), CellChatDB (via LIANA), CellChatDB v2, CellPhoneDB (via LIANA), CellPhoneDB v5, CellTalkDB, Cellinker (via LIANA), ConnectomeDB2025, EMBRACE (via LIANA), Guide to Pharmacology (via LIANA), HPMR (via LIANA), ICELLNET (via LIANA), ICELLNET v2, Kirouac 2010 (via LIANA), LIANA consensus, LRdb, NicheNet v1, NicheNet v2, OmniPath ligrecextra, Pavlicev 2017, Qiao 2014, Ramilowski 2015, connectomeDB2020, iTALK; LIGHT signalling; secreted signaling; KEGG: hsa04060; Signaling by Tumor necrosis factor; ligand-receptor; Cytokine: TNF; plasma membrane; secreted ligand; literature supported; stimulation; checkpoint; PMID 11239407, 10894944, 11390428, 9462508, 27982078, 10318773, 16189514, 11164894, 34709351, 10799510, 26977880
LTBR (Tumor necrosis factor receptor superfamily member 3): listed by Baccin 2019 (via LIANA), CellCall (via LIANA), CellChatDB (via LIANA), CellChatDB v2, CellPhoneDB (via LIANA), CellPhoneDB v5, CellTalkDB, Cellinker (via LIANA), ConnectomeDB2025, EMBRACE (via LIANA), Guide to Pharmacology (via LIANA), HPMR (via LIANA), ICELLNET (via LIANA), ICELLNET v2, LIANA consensus, LRdb, NicheNet v1, NicheNet v2, OmniPath ligrecextra, Pavlicev 2017, Qiao 2014, Ramilowski 2015, connectomeDB2020, iTALK; LIGHT signalling; secreted signaling; KEGG: hsa04060; Signaling by Tumor necrosis factor; ligand-receptor; Cytokine: TNF; plasma membrane; secreted ligand; literature supported; stimulation; checkpoint; PMID 11239407, 10318773, 10799510, 9462508, 12571250, 9739048, 26977880
TNFRSF6B (Tumor necrosis factor receptor superfamily member 6B): listed by CellPhoneDB (via LIANA), CellPhoneDB v5, CellTalkDB, Cellinker (via LIANA), HPMR (via LIANA), ICELLNET (via LIANA), ICELLNET v2, LIANA consensus, LRdb, NicheNet v1, NicheNet v2, OmniPath ligrecextra, Pavlicev 2017, Qiao 2014, Ramilowski 2015, connectomeDB2020, iTALK; Signaling by Tumor necrosis factor; ligand-receptor; Cytokine: TNF; plasma membrane; secreted ligand; literature supported; stimulation; checkpoint; PMID 11239407, 11994433, 25087510, 10318773, 11390428, 21300286, 9462508, 16189514, 14697332
TRAF2 (TNF receptor-associated factor 2): listed by NicheNet v1, Qiao 2014; predicted

Ligand: TNFSF14
Protein name: Tumor necrosis factor ligand superfamily member 14